Pathway figure: Complement and natural antibodies in bacterial infections
Paper: Drivers and Regulators of Humoral Innate Immune Responses to Infection and Cancer. Deepak Kumar, et al. Mol Immunol. ;121:99-110. PMC7207242, F2
Automatic matches of the figure's words to Homo sapiens gene names (unchecked): C1QA, C1QB, CD40LG, ERVK-8, ERVK-10, ERVK-9, ERVK-21, ERVK-18, ERVK-25, ERVK-24, ERVK-19, MBL2, MBL3P

Caption: Bacteria utilize multiple methods to prevent complement-mediated lysis, including direct inhibition by preventing complement components from binding the bacterial surface and preventing recognition of opsonized bacteria, producing complement inhibitors, proteolytically cleaving complement components, and recruiting the host complement inhibitors to the bacterial surface. B. nIgM provides protection against invading bacteria by activation of classical complement pathway via C1q, increased opsonization and phagocytosis by innate like dendritic cells and macrophages, transport of antigens to secondary lymphoid organs and activation of adaptive immune responses, and clearance of DAMPs (e.g. dsDNA) minimizing the autoimmune responses. C. nIgG mediates the pathogen recognition and phagocytosis by acting as a bridge between Ficolins/MBL and FcγR1 receptors on phagocytes.
